MNXR202572: reaction in the MetaNetX namespace

Reaction: (4S)-4-hydroxy-L-arginine = L-enduracididine + H2O
Mass and charge balanced.

The same reaction in each source database:
- Rhea 77003: (4S)-4-hydroxy-L-arginine = L-enduracididine + H2O
